L-methionine biosynthesis via de novo pathway in Shewanella putrefaciens (strain CN-32 / ATCC BAA-453)

Class: Amino-acid biosynthesis

Sub-pathway: O-succinyl-L-homoserine from L-homoserine
Step 1 of 1: Homoserine O-succinyltransferase, gene metAS (Sputcn32_1395), UniProt A4Y589, EC 2.3.1.46
  L-homoserine + succinyl-CoA = O-succinyl-L-homoserine + CoA [RHEA:22008]
  Location: Cytoplasm
  Function: Transfers a succinyl group from succinyl-CoA to L-homoserine, forming succinyl-L-homoserine.
  Evidence for the pathway: by sequence model
